Map: SARS coronavirus 2 (SARS-CoV-2)
KEGG network variation map nt06171, Homo sapiens
Category: Disease view; Viral infection

Members
- RIG-I-IRF7/3 signaling pathway (N00469): RNA -> RIGI -> MAVS -> TRAF3 -> (TANK+NAP1+SINTBAD) -> (TBK1+IKBKE) -> (IRF7,IRF3) => (IFNA,IFNB1)
- SARS-CoV-2 nsp13 to RIG-I-IRF7/3 signaling pathway (N01310): nsp13 -| TBK1
- SARS-CoV-2 nsp3 to RIG-I-IRF7/3 signaling pathway (N01320): nsp3 -| ISG15 == IRF3
- SARS-CoV-2 nsp6 and ORF6 to RIG-I-IRF7/3 signaling pathway (N01319): (nsp6,ORF6) -| IRF3
- MDA5-IRF7/3 signaling pathway (N01308): RNA -> (MDA5,ZNFX1) -> MAVS -> TRAF3 -> (TANK+NAP1+SINTBAD) -> (TBK1+IKBKE) -> (IRF7,IRF3) => (IFNA,IFNB1)
- SARS-CoV-2 nsp3 to MDA5-IRF7/3 signaling pathway (N01309): nsp3 -| ISG15 == MDA5
- Lectin pathway of complement cascade, C4/C2 to C3 convertase formation (N01491): [C4,C2] -- ((MBL2,COLEC10/11,FCN)+MASP1/2) -> [C4b,C2a] -> (C4b+C2a)
- SARS-CoV-2 S to lectin pathway of complement cascade (N01312): S -> (MBL2+MASP1/2)
- Classical pathway of complement cascade, C4/C2 to C3 convertase formation (N01487): [C4,C2] -- ((C1QA,C1QB,C1QC)+C1R+C1S) -> [C4b,C2a] -> (C4b+C2a)
- SARS-CoV-2 S to classical pathway of complement cascade (N01314): S -> (IgG,IgM) -> ((C1QA,C1QB,C1QC)+C1R+C1S))
- Lectin pathway of coagulation cascade, prothrombin to thrombin (N01315): F2 -- ((MBL2,COLEC10/11,FCN)+MASP2) -> F2a
- Lectin pathway of coagulation cascade, fibrinogen to fibrin (N01502): FG -- (F2a,((MBL2,COLEC10/11,FCN)+MASP1)) -> Fibrin
- SARS-CoV-2 S/N to lectin pathway of coagulation cascade (N01316): (S,N) -> (MBL2,COLEC10/11,FCN)
- Type I IFN signaling pathway (N00150): (IFNA,IFNB1) -> (IFNAR1+IFNAR2) -> (JAK1,TYK2) -> (STAT1+STAT2+IRF9) => (IRF7,EIF2AK2)
- SARS-CoV-2 nsp1/6/13, ORF3a/6/7b and M to IFN signaling pathway (N01321): (nsp1,nsp6,nsp13,ORF3a,ORF6,ORF7b,M) -| STAT1
- SARS-CoV-2 nsp6/13 and ORF7a/7b to IFN signaling pathway (N01322): (nsp6,nsp13,ORF7a,ORF7b) -| STAT2
- Translation initiation (N01317): 40S == mRNA == 60S
- SARS-CoV-2 nsp1 to translation initiation (N01318): nsp1 -| 40S
- AngII-AT1R-NOX2 signaling pathway (N01306): AngII -> AGTR1 -> NOX2 -> ROS -> NFKB -> (VCAM1,IL6,MMP2,MMP9)
- SARS-CoV-2 S to AngII-AT1R-NOX2 signaling pathway (N01307): S -| ACE2 -| AngII -> AGTR1 -> NOX2 -> ROS -> NFKB -> (TNF,IL6,IL1B,IL12,MMP3,MMP1,CCL2,CXCL8)

Diseases
- COVID-19 (H02398)

Cross-references
- PATH: hsa05171
- GN: T40361
